Relations of Homo sapiens MIR7-3 in Comparative Toxicogenomics Database, through Pathway Commons

MIR7-3 is affected by Resveratrol [PMID 23557933]; benzo[a]pyrene [PMID 27901495]; sodium arsenite [PMID 34032870].